Pathway figure: Emergence and spread of antibiotic-resistant foodborne pathogens from farm to table
Paper: Emergence and spread of antibiotic-resistant foodborne pathogens from farm to table. Junhwan Kim, et al. Food Sci Biotechnol. 2022 Sep 1 ;31(12):1481-1499. PMC9435411, F1

Caption: Schematic illustration of antibiotic resistance mechanisms in bacteria, including A alteration of membrane permeability (mutated lipoteichoic acid [LTA], mutated porin channel, and lipocalin), B modification of antibiotic target sites (mutated penicillin-binding proteins [PBPs] and modified peptidoglycan), C enzymatic degradation of antibiotics (β-lactamases and transferase), D activation of bacterial efflux pump systems (major facilitator superfamily [MFS], small multidrug resistance [SMR], multidrug and toxic compound extrusion [MATE], ATP binding cassette [ABC], and resistance nodulation division [RND]), and E bypass of metabolic pathway inhibited by antibiotics (alternative folic acid synthesis)
